COX17 (SGD:S000003932)
Organism: Saccharomyces cerevisiae S288C
Type: Gene Ontology causal activity model

Annotated activities:
- COX17 has copper chaperone activity; input COX11 [PMID 15199057]
- COX17 has copper chaperone activity [PMID 9585572]
- COX17 has copper chaperone activity; input SCO1 [PMID 15199057]
- COX17 acts in copper ion transport (input SCO1) [PMID 15199057]
- COX17 acts in copper ion transport (input COX11) [PMID 15199057]
- COX17 acts in mitochondrial respiratory chain complex IV assembly [PMID 15199057]
Other statements:
- COX17 (located in cytosol) [PMID 9407107]
- COX17 (located in mitochondrial intermembrane space) [PMID 9407107]
- COX17 (located in mitochondrion) [PMID 24769239]